Organism: Yarrowia lipolytica (strain CLIB 122 / E 150) (Yeast) (Candida lipolytica)

Member: NADH-cytochrome b5 reductase 1, gene CBR1 (YALI0D04983g), UniProt Q6CA86, EC 1.6.2.2
  2 Fe(III)-[cytochrome b5] + NADH = 2 Fe(II)-[cytochrome b5] + NAD(+) + H(+) [RHEA:46680]
  2 Fe(3+)-[Dph3] + NADH => 2 Fe(2+)-[Dph3] + NAD(+) + H(+) [RHEA:71231]
  Cofactors: FAD
  Location: Mitochondrion outer membrane; Single-pass membrane protein
  Evidence for the pathway: by similarity
Member: 2-(3-amino-3-carboxypropyl)histidine synthase subunit 1, gene DPH1 (YALI0F22055g), UniProt Q6C0S8, EC 2.5.1.108
  L-histidyl-[translation elongation factor 2] + S-adenosyl-L-methionine = 2-[(3S)-amino-3-carboxypropyl]-L-histidyl-[translation elongation factor 2] + S-methyl-5'-thioadenosine + H(+) [RHEA:36783]
  Cofactors: [4Fe-4S] cluster
  Location: Cytoplasm
Member: 2-(3-amino-3-carboxypropyl)histidine synthase subunit 2, gene DPH2 (YALI0A19954g), UniProt Q6CGE7
  Cofactors: [4Fe-4S] cluster
  Location: Cytoplasm
  Function: Required for the first step of diphthamide biosynthesis, a post-translational modification of histidine which occurs in elongation factor 2. DPH1 and DPH2 transfer a 3-amino-3-carboxypropyl (ACP) group from S-adenosyl-L-methionine (SAM) to a histidine residue, the reaction is assisted by a reduction system comprising DPH3 and a NADH-dependent reductase, predominantly CBR1 (By similarity). Facilitates the reduction of the catalytic iron-sulfur cluster found in the DPH1 subunit (By similarity).
  Evidence for the pathway: by similarity
Member: Diphthamide biosynthesis protein 3, gene DPH3 (YALI0F24981g), UniProt Q6C0G3
  [3Fe-4S](1+)-[protein] + Fe(2+)-[Dph3] = [3Fe-4S](0)-[protein] + Fe(3+)-[Dph3] [RHEA:71235]
  2 [3Fe-4S](0)-[protein] + 2 Fe(2+)-[Dph3] + NADH = 2 [4Fe-4S](1+)-[protein] + 2 [Dph3] + NAD(+) + H(+) [RHEA:71239]
  Cofactors: Fe(2+)
  Location: Cytoplasm. Nucleus
  Function: Required for the first step of diphthamide biosynthesis, a post-translational modification of histidine which occurs in elongation factor 2. DPH1 and DPH2 transfer a 3-amino-3-carboxypropyl (ACP) group from S-adenosyl-L-methionine (SAM) to a histidine residue, the reaction is assisted by a reduction system comprising KTI11/DPH3 and a NADH-dependent reductase, predominantly CBR1. Acts as an electron donor to reduce the Fe-S cluster in DPH1-DPH2 keeping the [4Fe-4S] clusters in the active and reduced state. Restores iron to DPH1-DPH2 iron-sulfur clusters which have degraded from [4Fe-4S] to [3Fe-4S] by donating an iron atom to reform [4Fe-4S] clusters, in a manner dependent on the presence of elongation factor 2 and SAM. Associates with the elongator complex and is required for tRNA Wobble base modifications mediated by the elongator complex. The elongator complex is required for multiple tRNA modifications, including mcm5U (5-methoxycarbonylmethyl uridine), mcm5s 2U (5-methoxycarbonylmethyl-2-thiouridine), and ncm5U (5-carbamoylmethyl uridine).
  Evidence for the pathway: by similarity
Member: Diphthamide biosynthesis protein 4, gene DPH4 (YALI0E06545g), UniProt Q6C6T1
  Location: Cytoplasm. Nucleus
  Function: Required for the first step of diphthamide biosynthesis, the transfer of 3-amino-3-carboxypropyl from S-adenosyl-L-methionine to a histidine residue. Diphthamide is a post-translational modification of histidine which occurs in elongation factor 2 (By similarity).
Member: Diphthine methyl ester synthase, gene DPH5 (YALI0F17138g), UniProt Q6C1E0, EC 2.1.1.314
  2-[(3S)-amino-3-carboxypropyl]-L-histidyl-[translation elongation factor 2] + 4 S-adenosyl-L-methionine = diphthine methyl ester-[translation elongation factor 2] + 4 S-adenosyl-L-homocysteine + 3 H(+) [RHEA:42652]
  Location: Cytoplasm

Pathway: peptidyl-diphthamide biosynthesis (protein modification) in Yarrowia lipolytica (strain CLIB 122 / E 150) (Yeast) (Candida lipolytica).
